Reaction: ATP + L-SddCMP <-> ADP + L-SddCDP (SABIO-RK)

Homo sapiens: UMP/CMP kinase (EC 2.7.4.14), CMPK1 (P30085). Source: Characterization of human UMP/CMP kinase and its phosphorylation of D- and L-form deoxycytidine analogue monophosphates (PMID 11912132).
  - L-SddCMP + ATP => L-SddCDP + ADP; rate law Michaelis-Menten; recombinant; pH 7.5, 37 °C; concentration(ATP) 0.001 M, Km(L-SddCMP) 0.000494 ± 9.4e-05 M, concentration(L-SddCMP) 0 to 0.005 M, Vmax 0.000506 ± 5.5e-05 mol s^-1 g^-1